Pathway: glycolysis
Organism: Escherichia fergusonii (strain ATCC 35469 / DSM 13698 / CCUG 18766 / IAM 14443 / JCM 21226 / LMG 7866 / NBRC 102419 / NCTC 12128 / CDC 0568-73)

Class: Carbohydrate degradation

Sub-pathway: D-glyceraldehyde 3-phosphate and glycerone phosphate from D-glucose
Step 2 of 4: Glucose-6-phosphate isomerase, gene pgi (EFER_4117), UniProt B7LKZ8, EC 5.3.1.9
  alpha-D-glucose 6-phosphate = beta-D-fructose 6-phosphate [RHEA:11816]
  Location: Cytoplasm
  Function: Catalyzes the reversible isomerization of glucose-6-phosphate to fructose-6-phosphate.
  Evidence for the pathway: by sequence model
Step 3 of 4: ATP-dependent 6-phosphofructokinase, gene pfkA (EFER_3857), UniProt B7LVC9, EC 2.7.1.11
  beta-D-fructose 6-phosphate + ATP = beta-D-fructose 1,6-bisphosphate + ADP + H(+) [RHEA:16109]
  Cofactors: Mg(2+)
  Regulation: Allosterically activated by ADP and other diphosphonucleosides, and allosterically inhibited by phosphoenolpyruvate.
  Location: Cytoplasm
  Function: Catalyzes the phosphorylation of D-fructose 6-phosphate to fructose 1,6-bisphosphate by ATP, the first committing step of glycolysis.
  Evidence for the pathway: by sequence model

Sub-pathway: D-glyceraldehyde 3-phosphate from glycerone phosphate
Step 1 of 1: Triosephosphate isomerase, gene tpiA (EFER_3854), UniProt B7LVC6, EC 5.3.1.1
  D-glyceraldehyde 3-phosphate = dihydroxyacetone phosphate [RHEA:18585]
  Location: Cytoplasm
  Evidence for the pathway: by sequence model

Sub-pathway: pyruvate from D-glyceraldehyde 3-phosphate
Step 1 of 5: Glyceraldehyde-3-phosphate dehydrogenase, gene gapA (EFER_1293), UniProt B7LQ20, EC 1.2.1.12
  D-glyceraldehyde 3-phosphate + phosphate + NAD(+) = (2R)-3-phospho-glyceroyl phosphate + NADH + H(+) [RHEA:10300]
  Location: Cytoplasm
  Evidence for the pathway: curator inference
Step 3 of 5: 2,3-bisphosphoglycerate-dependent phosphoglycerate mutase, gene gpmA (EFER_2354), UniProt B7LK04, EC 5.4.2.11
  (2R)-2-phosphoglycerate = (2R)-3-phosphoglycerate [RHEA:15901]
  Evidence for the pathway: by sequence model
Step 3 of 5: Probable phosphoglycerate mutase GpmB, gene gpmB (EFER_4494), UniProt B7LNT7, EC 5.4.2.-
  (2R)-2-phosphoglycerate = (2R)-3-phosphoglycerate [RHEA:15901]
  Evidence for the pathway: by sequence model
Step 4 of 5: Enolase, gene eno (EFER_0285), UniProt B7LWP5, EC 4.2.1.11
  (2R)-2-phosphoglycerate = phosphoenolpyruvate + H2O [RHEA:10164]
  Cofactors: Mg(2+)
  Location: Cytoplasm. Secreted. Cell surface
  Function: Catalyzes the reversible conversion of 2-phosphoglycerate (2-PG) into phosphoenolpyruvate (PEP). It is essential for the degradation of carbohydrates via glycolysis.
  Evidence for the pathway: by sequence model
